Curated chemical-gene interactions, Comparative Toxicogenomics Database
Organism: Rattus norvegicus

Interactions in context:
- the compound inhibits the reaction [Bleomycin results in increased expression of BAX mRNA] (PMID 26093215)
- the compound inhibits the reaction [Bleomycin results in decreased expression of BCL2 mRNA] (PMID 26093215)
- [[the compound co-treated with Environmental Pollutants co-treated with Food Preservatives co-treated with Plasticizers co-treated with Sunscreening Agents co-treated with Insecticides co-treated with Fungicides, Industrial co-treated with Herbicides] affects the susceptibility to perfluoro-n-nonanoic acid] which results in decreased expression of BDNF protein (PMID 25588985)
- the compound inhibits the reaction [Bleomycin results in increased expression of CASP3 mRNA] (PMID 26093215)
- the compound inhibits the reaction [Bleomycin results in increased expression of COL1A1 mRNA] (PMID 26093215)
- the compound inhibits the reaction [Bleomycin results in increased expression of CXCL8 mRNA] (PMID 26093215)
- [perfluoro-n-nonanoic acid co-treated with [the compound co-treated with Environmental Pollutants co-treated with Food Preservatives co-treated with Plasticizers co-treated with Sunscreening Agents co-treated with Insecticides co-treated with Fungicides, Industrial co-treated with Herbicides]] results in increased expression of CYP19A1 mRNA (PMID 25588985)
- the compound inhibits the reaction [Bleomycin results in increased expression of EDN1 mRNA] (PMID 26093215)
- the compound inhibits the reaction [bisphenol A results in increased activity of FOS protein] (PMID 22446810)
- [perfluoro-n-nonanoic acid co-treated with [the compound co-treated with Environmental Pollutants co-treated with Food Preservatives co-treated with Plasticizers co-treated with Sunscreening Agents co-treated with Insecticides co-treated with Fungicides, Industrial co-treated with Herbicides]] results in decreased expression of FSHB protein (PMID 25588985)
- the compound inhibits the reaction [Bleomycin results in increased expression of HMOX1 mRNA] (PMID 26093215)
- [perfluoro-n-nonanoic acid co-treated with [the compound co-treated with Environmental Pollutants co-treated with Food Preservatives co-treated with Plasticizers co-treated with Sunscreening Agents co-treated with Insecticides co-treated with Fungicides, Industrial co-treated with Herbicides]] results in decreased expression of HSD11B1 mRNA (PMID 25588985)
- [perfluoro-n-nonanoic acid co-treated with [the compound co-treated with Environmental Pollutants co-treated with Food Preservatives co-treated with Plasticizers co-treated with Sunscreening Agents co-treated with Insecticides co-treated with Fungicides, Industrial co-treated with Herbicides]] results in decreased expression of HSD17B3 mRNA (PMID 25588985)
- [the compound co-treated with bisphenol A] results in decreased expression of IFNG (PMID 20136622)
- the compound inhibits the reaction [Bleomycin results in increased expression of IL1B mRNA] (PMID 26093215)
- [the compound co-treated with bisphenol A] results in decreased expression of IL4 (PMID 20136622)
- the compound inhibits the reaction [bisphenol A results in increased expression of IL6 mRNA] (PMID 22446810)
- the compound inhibits the reaction [Bleomycin results in increased expression of IL6 mRNA] (PMID 26093215)
- the compound inhibits the reaction [bisphenol A results in increased activity of JUN protein] (PMID 22446810)
- [perfluoro-n-nonanoic acid co-treated with [the compound co-treated with Environmental Pollutants co-treated with Food Preservatives co-treated with Plasticizers co-treated with Sunscreening Agents co-treated with Insecticides co-treated with Fungicides, Industrial co-treated with Herbicides]] results in decreased expression of LHB protein (PMID 25588985)
- the compound inhibits the reaction [bisphenol A results in increased phosphorylation of MAPK1 protein] (PMID 22446810)
- the compound inhibits the reaction [bisphenol A results in increased phosphorylation of MAPK3 protein] (PMID 22446810)
- the compound inhibits the reaction [Bleomycin results in increased expression of MPO protein] (PMID 26093215)
- the compound inhibits the reaction [Bleomycin results in increased expression of MUC5AC mRNA] (PMID 26093215)
- the compound inhibits the reaction [Bleomycin results in decreased expression of NFE2L2 mRNA] (PMID 26093215)
- the compound inhibits the reaction [Bleomycin results in increased expression of NFKB1 mRNA] (PMID 26093215)
- [[the compound co-treated with Environmental Pollutants co-treated with Food Preservatives co-treated with Plasticizers co-treated with Sunscreening Agents co-treated with Insecticides co-treated with Fungicides, Industrial co-treated with Herbicides] affects the susceptibility to perfluoro-n-nonanoic acid] which results in decreased expression of POMC protein modified form (PMID 25588985)
- [the compound co-treated with bisphenol A] affects the expression of PRKCA (PMID 20136622)
- [[the compound co-treated with Environmental Pollutants co-treated with Food Preservatives co-treated with Plasticizers co-treated with Sunscreening Agents co-treated with Insecticides co-treated with Fungicides, Industrial co-treated with Herbicides] affects the susceptibility to perfluoro-n-nonanoic acid] which results in decreased expression of PRL protein (PMID 25588985)
- the compound inhibits the reaction [bisphenol A results in increased expression of PTGS2 protein] (PMID 22446810)
- [perfluoro-n-nonanoic acid co-treated with [the compound co-treated with Environmental Pollutants co-treated with Food Preservatives co-treated with Plasticizers co-treated with Sunscreening Agents co-treated with Insecticides co-treated with Fungicides, Industrial co-treated with Herbicides]] results in increased expression of SLC22A6 protein (PMID 25588985)
- [the compound co-treated with Environmental Pollutants co-treated with Food Preservatives co-treated with Plasticizers co-treated with Sunscreening Agents co-treated with Insecticides co-treated with Fungicides, Industrial co-treated with Herbicides] inhibits the reaction [perfluoro-n-nonanoic acid results in decreased expression of SLCO4C1 protein] (PMID 25588985)
- the compound inhibits the reaction [Bleomycin results in increased expression of SMAD3 mRNA] (PMID 26093215)
- the compound inhibits the reaction [Bleomycin results in increased expression of TGFB1 mRNA] (PMID 26093215)
- the compound inhibits the reaction [bisphenol A results in increased expression of TNF mRNA] (PMID 22446810)
- the compound inhibits the reaction [Bleomycin results in increased expression of TNF mRNA] (PMID 26093215)

Effects on cell and tissue processes:
- the compound inhibits the reaction [Bleomycin affects glutathione metabolic process], in Lung (PMID 26093215)
- the compound inhibits the reaction [[Bleomycin affects glutathione metabolic process] which results in decreased abundance of Glutathione], in Lung (PMID 26093215)
- the compound inhibits the reaction [Bleomycin results in increased lipid oxidation], in Lung (PMID 26093215)
- the compound inhibits the reaction [bisphenol A results in increased nitric oxide biosynthetic process], in Blood, Cell Line, Tumor (PMID 22446810)
- the compound inhibits the reaction [Bleomycin results in increased positive regulation of leukocyte chemotaxis], in Lung (PMID 26093215)
- the compound inhibits the reaction [Bleomycin results in increased positive regulation of nitric oxide biosynthetic process], in Lung (PMID 26093215)
- the compound inhibits the reaction [Bleomycin results in decreased positive regulation of superoxide dismutase activity], in Lung (PMID 26093215)
- the compound inhibits the reaction [Bleomycin results in increased serotonin biosynthetic process], in Lung (PMID 26093215)

Compound: Phytochemicals (MeSH D064209)
